Olfr811 (MGI:MGI:3030645)
Organism: Mus musculus
Type: Gene Ontology causal activity model

Annotated activities:
- Or6c215 acts causally upstream of or within G protein-coupled receptor signaling pathway [sequence alignment: PMID 14611657]
- Or6c215 acts causally upstream of or within sensory perception of smell [sequence alignment: PMID 14611657]
- Or6c215 has olfactory receptor activity [sequence alignment: PMID 14611657]
Other statements:
- Or6c215 (located in membrane) [sequence alignment: PMID 14611657]